DDT
Mus musculus, Comparative Toxicogenomics Database, MeSH D003634

DDT results in increased expression of mRNA:
- Ccnd1, Cyp17a1, Cyp2b10, E2f1, Fos, Gadd45b, Mdm2, Myc (PMID 23684557)
- Cga, Fshb, Lbh (PMID 24814263)
- Cyp19a1, Cyp1a1, Esr1 (PMID 28263910)
- App, Mme (PMID 35946953)
- Ltf (PMID 9607801)
- Nr1i3 (PMID 16929008)
- Pgr (PMID 15541753)

DDT results in increased expression of protein:
- Ccnd1, Cdk4, E2f1, Gadd45b, Mdm2, Myc (PMID 23684557)
- Fshb, Lhb (PMID 24814263)
- App (PMID 35946953)
- Esr1 (PMID 15541753)

DDT results in decreased expression of mRNA:
- Il1b, Nos2, Tnf (PMID 12007859)
- Bace1 (PMID 35946953)
- Cdkn1a (PMID 23684557)
- Htr1a (PMID 28263910)
- Nr1h3 (PMID 34045954)

DDT results in decreased expression of protein:
- Bcl2, Esr1, Gper1 (PMID 28263910)
- Dlg4, Syp (PMID 35946953)
- Nr1h3 (PMID 34045954)
- Trp53 (PMID 23684557)

DDT affects the expression of mRNA:
- Apoe, App (PMID 35946953)
- Gper1 (PMID 28263910)

DDT metabolite results in decreased expression of mRNA:
- Il1b, Nos2, Tnf (PMID 12007859)

DDT results in increased phosphorylation of protein:
- Mapk1, Mapk3 (PMID 24814263)
- Rb1 (PMID 23684557)

DDT results in increased methylation of gene:
- Esr1, Gper1 (PMID 28263910)

DDT binds to protein:
- Esr1 (PMID 19913605)

DDT results in increased expression of protein modified form:
- Gja1 (PMID 35413382)

DDT results in increased activity of protein:
- Nr1i3 (PMID 19746742)

Interactions in context:
- Tetrodotoxin inhibits the reaction [DDT results in increased expression of APP mRNA] (PMID 35946953)
- Tetrodotoxin inhibits the reaction [DDT results in increased expression of APP protein] (PMID 35946953)
- [o,p'-DDT co-treated with DDT] results in increased expression of ATP1A1 mRNA (PMID 27325568)
- DDT inhibits the reaction [Potassium results in increased expression of BDNF mRNA] (PMID 15527870)
- [Permethrin co-treated with DDT co-treated with Diethylstilbestrol] inhibits the reaction [Potassium results in increased expression of BDNF mRNA] (PMID 15527870)
- DDT promotes the reaction [ESR1 protein binds to CCND1 promoter] (PMID 23684557)
- DDT promotes the reaction [FOS protein binds to CCND1 promoter] (PMID 23684557)
- DDT inhibits the reaction [TRP53 protein binds to CDKN1A promoter] (PMID 23684557)
- DDT promotes the reaction [ESR1 protein binds to CDKN1A promoter] (PMID 23684557)
- DDT results in increased activity of and results in increased localization of CEBPA protein (PMID 11911853)
- 2-(2-chloro-4-iodophenylamino)-N-cyclopropylmethoxy-3,4-difluorobenzamide inhibits the reaction [DDT results in increased expression of CGA mRNA] (PMID 24814263)
- [DDT co-treated with bioallethrin] results in increased expression of CHRM4 mRNA (PMID 10192214)
- Fulvestrant inhibits the reaction [DDT results in increased expression of CYP17A1 mRNA] (PMID 23684557)
- [Androstanols co-treated with Fulvestrant] inhibits the reaction [DDT results in increased expression of CYP2B10 mRNA] (PMID 23684557)
- Androstanols inhibits the reaction [DDT results in increased expression of CYP2B10 mRNA] (PMID 23684557)
- DDT promotes the reaction [GADD45B protein binds to CYP2B10 promoter] (PMID 23684557)
- DDT promotes the reaction [NR1I3 protein binds to CYP2B10 promoter] (PMID 23684557)
- DDT promotes the reaction [PPARGC1A protein binds to CYP2B10 promoter] (PMID 23684557)
- DDT inhibits the reaction [DAT protein results in increased uptake of Dopamine] (PMID 18533268)
- Fulvestrant inhibits the reaction [DDT results in increased expression of E2F1 mRNA] (PMID 23684557)
- DDT inhibits the reaction [Potassium results in increased expression of FOS mRNA] (PMID 15527870)
- Fulvestrant inhibits the reaction [DDT results in increased expression of FOS mRNA] (PMID 23684557)
- [Permethrin co-treated with DDT co-treated with Diethylstilbestrol] inhibits the reaction [Potassium results in increased expression of FOS mRNA] (PMID 15527870)
- 2-(2-chloro-4-iodophenylamino)-N-cyclopropylmethoxy-3,4-difluorobenzamide inhibits the reaction [DDT results in increased expression of FSHB mRNA] (PMID 24814263)
- Androstanols inhibits the reaction [DDT results in increased expression of GADD45B mRNA] (PMID 23684557)
- [DDT co-treated with o,p'-DDT] results in decreased expression of IL1B mRNA (PMID 12007859)
- 2-(2-chloro-4-iodophenylamino)-N-cyclopropylmethoxy-3,4-difluorobenzamide inhibits the reaction [DDT results in increased expression of LHB mRNA] (PMID 24814263)
- 2-(2-chloro-4-iodophenylamino)-N-cyclopropylmethoxy-3,4-difluorobenzamide inhibits the reaction [DDT results in increased phosphorylation of MAPK1 protein] (PMID 24814263)
- 2-(2-chloro-4-iodophenylamino)-N-cyclopropylmethoxy-3,4-difluorobenzamide inhibits the reaction [DDT results in increased phosphorylation of MAPK3 protein] (PMID 24814263)
- Androstanols inhibits the reaction [DDT results in increased expression of MDM2 mRNA] (PMID 23684557)
- Fulvestrant inhibits the reaction [DDT results in increased expression of MYC mRNA] (PMID 23684557)
- [DDT co-treated with o,p'-DDT] results in decreased expression of NOS2 mRNA (PMID 12007859)
- DDT binds to and results in increased activity of NR1I2 protein (PMID 33049310)
- DDT inhibits the reaction [Androstenols results in decreased activity of NR1I3 protein] (PMID 19746742)
- DDT binds to and results in increased activity of PPARG protein (PMID 33049310)
- DDT results in increased activity of and results in increased localization of PPARG protein (PMID 11911853)
- [o,p'-DDT co-treated with DDT] results in increased expression of SLC12A2 mRNA (PMID 27325568)
- DDT inhibits the reaction [SLC18A2 protein results in increased uptake of Dopamine] (PMID 18533268)
- [o,p'-DDT co-treated with DDT] results in increased expression of SLC8A1 mRNA (PMID 27325568)
- [o,p'-DDT co-treated with DDT] results in increased expression of SLC9A1 mRNA (PMID 27325568)
- [o,p'-DDT co-treated with DDT] results in increased expression of SLC9A2 mRNA (PMID 27325568)
- [o,p'-DDT co-treated with DDT] results in increased expression of SLC9A3 mRNA (PMID 27325568)
- [DDT co-treated with o,p'-DDT] results in decreased expression of TNF mRNA (PMID 12007859)
- DDT inhibits the reaction [Hydrocortisone results in increased expression of TSC22D3 mRNA] (PMID 26647222)

Effects on cell and tissue processes:
- DDT results in increased adipose tissue development, in Adipose Tissue (PMID 25076055)
- DDT affects diet induced thermogenesis, in Blood (PMID 25076055)
- DDT results in decreased DNA methylation, in Brain (PMID 28263910)
- DDT results in decreased gap junction-mediated intercellular transport, in Sertoli Cells, Cell Line (PMID 35413382)
- DDT results in decreased glucose homeostasis, in Blood (PMID 25076055)
- DDT results in increased negative regulation of amyloid-beta clearance, in Astrocytes, Cell Line, Transformed (PMID 34045954)
- DDT results in increased negative regulation of cellular metabolic process, in Sertoli Cells, Cell Line (PMID 35413382)
- DDT promotes the reaction [Dietary Fats affects response to insulin], in Blood (PMID 25076055)
- Citalopram inhibits the reaction [DDT results in decreased serotonin biosynthetic process], in Brain (PMID 28263910)
- DDT results in decreased serotonin biosynthetic process, in Brain (PMID 28263910)
